Data on one enzyme class from the literature (BRENDA) (part 1 of 7)
Reaction: cleavage of non-polar aliphatic amino-acids at the P1 position, with a preference for Val, Ile and Met. At the P2 and P3 positions, Arg is selected most strongly with a secondary preference for other hydrophilic residues

Natural substrates and products:
- HtrA2 cleaves p73alpha in the C-terminal portion; Homo sapiens [Marabese 2008]
- HtrA2 fails to cleave the Wilms' tumor suppressor 1 cofactors Par-4 and BASP1; Homo sapiens [Hartkamp 2010]
- can promote caspase activation and cell death apoptosis; Homo sapiens [Srinivasula 2003]
- cleavage of DIAP1 between the BIR1 and BIR2 domain and further degradation of BIR1; Drosophila melanogaster [Khan 2008]
- co-immunoprecipitation show direct interaction of Omi/HtrA2 with optic atrophy protein 1 (OPA1); Homo sapiens [Kieper 2010]
- degradation of inhibitor of apoptosis proteins, IAPs; Homo sapiens [Narkiewicz 2008]
- induces atypical cell death. Inhibits the caspase-inhibitory activity of XIAP by direct binding to it. Only mature form but not its precursor binds to IAPs; Homo sapiens [Suzuki 2001]
- induces cell death in a caspase-dependent manner; Mammalia [Cilenti 2003]
- loss of enzyme activity causes neuromuscular disorder; Mus musculus [Jones 2003]
- promotes apoptosis; Mammalia [Yang 2003]
- role in apoptosis; Mus musculus, Homo sapiens, Mammalia [Gray 2000, Faccio 2000, Li 2002]
- role in apoptosis, amino-terminal IAP interaction motif displaces IAPs from caspases, leading to enhanced caspase activity; Homo sapiens [Martins 2003]
- role in apoptosis, binds to XIAP-binding protein; Homo sapiens [Martins 2002]
- role in apoptosis, degradation of aberrantly folded proteins during conditions of cellular stress; Homo sapiens [Savopoulos 2000]
- role in apoptosis, enzyme can induce apoptosis in a caspase-independent manner through its protease activity and in a caspase-dependent manner via its ability to disrupt caspase-IAP interaction; Homo sapiens [Hegde 2002]
- role in apoptosis, mice with mutant HtrA2/Omi suffer from neurodegenerative disease due to progressive mitochondrial damage, mutant enzyme is proteolytically inactive but can bind to IAPs; Mus musculus, Mammalia [Vaux 2003, Verhagen 2002]
- amyloid precursor protein + H2O -> ?; Homo sapiens [Park 2006]
- Bir1p -> ?; Saccharomyces cerevisiae, Saccharomyces cerevisiae BYa [Walter 2006]
- GRIM-19 + H2O -> ?; Homo sapiens [Kummari 2021]
- HAX-1 + H2O -> ?; Homo sapiens [Chaganti 2019]
- oligomeric alpha-synuclein + H2O -> ?; Mus musculus [Chung 2020]
- parkin + H2O -> ? (HtrA2/Omi cleaves E3 ubiquitin ligase Parkin); Mus musculus [Park 2009]
- parkin + H2O -> ? (using cleavage and binding assays, it is demonstrated that HtrA2 specifically binds to and directly cleaves the E3 ubiquitin ligase Parkin); Homo sapiens [Park 2009]
- thanatos-associated protein 5 (THAP5) + H2O -> ? (in a yeast two-hybrid assay it is shown that Omi/HtrA2 protease interacts with thanatos-associated protein 5. Degradation assays show that thanatos-associated protein 5 is cleaved by Omi/HtrA2); Homo sapiens [Balakrishnan 2009]
- ubiquitin carboxyl-terminal hydrolase L1 + H2O -> ? (natural substrate for HtrA2 in the apoptotic pathway. HtrA2 directly cleaves UCH-L1 and inhibits its hydrolase activity); Mus musculus [Park 2011]
- vimentin + H2O -> ?; Homo sapiens [Hammer 2022]
- Wilms' tumor suppressor 1 + H2O -> ? (HtrA2 cleaves at, at least, two specific sites. Wilms' tumor suppressor 1 degradation by HtrA2 reveals two major proteolytic products of 20000 Da and 15000 Da, but the same samples immunoblotted with N-Ter antibody reveals major fragment sizes of 35000 Da and 30000 Da. The potential cleavage site that produces the 20000 Da fragment is at Val286, and the potential cleavage site producing the 15000 Da fragment is at Leu320); Homo sapiens [Hartkamp 2010]
- Wilms' tumor suppressor 1 + H2O -> ? (bona fide substrate for HtrA2-mediated proteolysis, cleavage sites are in the C terminus at Val286 and Leu320, resulting in fragments of 20000 and 35000 Da, respectively, while another cleavage site is in the N terminus at Leu91 adjacent to suppression domain); Homo sapiens [Essafi 2010]
- Wilms' tumor suppressor protein WT1 + H2O -> ?; Mus musculus, Homo sapiens [Hartkamp 2010, Chien 2010]
- Wilms' tumor suppressor protein WT1 + H2O -> ? (using a yeat two-hybrid assay WT1 is identified as a binding partner of HtrA2/Omi. HtrA2/Omi cleaves WT1 at multiple binding sites following the treatment of cells with cytotoxic drugs); Homo sapiens [Hartkamp 2010]

Enzyme: EC 3.4.21.108: HtrA2 peptidase.
Class: Hydrolases > Acting on peptide bonds (peptidases) > Serine endopeptidases
Synonyms: DegP, dOmi/HtrA2, high temperature requirement A serine protease, high temperature requirement A2, high temperature requirement A2 protease, high temperature requirement A2 serine protease, high temperature requirement protein A2, high-temperature requirement factor A2, HtrA protease, HtrA/DegP, HtrA1, HtrA2, HtrA2 protease, HtrA2 serine protease, HtrA2(Omi), HtrA2/Omi, HtrA2/Omi serine protease, Nma11p, Omi, Omi protease, Omi/HtrA2, Omi/HtrA2 protease, Omi/HtrA2 serine protease, pro-apoptotic serine protease, S01.278, serine protease, serine protease HtrA2, serine protease HtrA2/Omi, serine protease Omi/HtrA2
Protein:
- Mus musculus, Mammalia, Homo sapiens, Rattus norvegicus, Bos taurus, Sus scrofa, Saccharomyces cerevisiae, Saccharomyces cerevisiae BYa, Bacteria, Bacillus sp. (in: Bacteria), Canis lupus familiaris, Clostridium sp., Drosophila melanogaster, Escherichia coli, Macaca mulatta, Mesorhizobium loti, no activity in Caenorhabditis elegans, no activity in Mycoplasma genitalium, no activity in Mycoplasma pneumoniae, synthetic construct, Chlorocebus aethiops [Vaux 2003, Yang 2003, Hegde 2002, Martins 2002, Verhagen 2002, Cilenti 2003, Srinivasula 2003, Martins 2003, Suzuki 2001, Li 2002, Cilenti 2005, Sekine 2005, Murwantoko 2004, Zhang 2004, Suzuki 2004, Blink 2004, Liu 2005a, Nam 2006, Hong 2006, Seong 2004a, Gupta 2004, Trencia 2004, Walter 2006, Liu 2005b, Martins 2004]
- further papers [Seong 2004b, Meltzer 2008, Kim 2008, Vande Walle 2008, Park 2006, Yang 2007, Plun-Favreau 2007, Althaus 2007, Kuninaka 2007, Ma 2007, Plun-Favreau 2008, Bhuiyan 2008, Marabese 2008, Narkiewicz 2008, Bhuiyan 2009, Inagaki 2008, Han 2008, Chao 2008, Ross 2008, Krick 2008, Balakrishnan 2009, Su 2009, Park 2009, Kieper 2010, Ding 2009]
- further papers [Kooistra 2009, Wang 2009, Hartkamp 2010, Kawamoto 2010, Narkiewicz 2009, Li 2010, Essafi 2010, Liu 2010, Park 2011, Vande Walle 2010, Chien 2010, Nam 2023, Kummari 2021, Schmelter 2021, Hammer 2022, Chung 2020]
- 518 Parkinson's disease patients; Homo sapiens [Strauss 2005]
- C57BL6; Mus musculus, Mus musculus C57BL6 [Cilenti 2005]
- Wistar rat; Rattus norvegicus [Inagaki 2008]
- HTRA1 (Q92743); Homo sapiens [Park 2004]
- HtrA2 (A9XDF4) (fragment; male Syrian hamster); Mesocricetus auratus [Zurawa-Janicka 2008]
- HTRA2 (O43464); Homo sapiens [Gray 2000, Faccio 2000, Savopoulos 2000, Seong 2004b, Simon-Sanchez 2008, Bogaerts 2008, McCormick 2008, Wysocka 2015a, Zurawa-Janicka 2013, Singh 2014, Luo 2012, Bejugam 2013, Winkler 2013, Jarzab 2016, Wagh 2018, Merski 2017, Hu 2019, Sun 2018, Lucotte 2015, Gieldon 2016, Natu 2024, Parui 2022, Chaganti 2019]
- HTRA2 (O43464) (isoform Htra2); Homo sapiens [Wysocka 2015b]
- Htra2 (Q9JIY5); Mus musculus [Gray 2000, Jones 2003, Sosna 2013, Rodrigue-Gervais 2018]
- HtrA2 (Q9VFJ3); Drosophila melanogaster [Khan 2008, Tain 2009, Yun 2008]
- HTRA3 (P83110) (isoform Htra3); Homo sapiens [Glaza 2015]
- PF3D7_0812200 (A0A143ZXD4); Plasmodium falciparum [Singh 2022]
- Rhbdd1 (Q8BHC7); Mus musculus [Moisoi 2009]
- U3N4T1; Penaeus monodon [Suwannaboon 2013]

References:
[Vaux 2003] Vaux, D.L.; Silke, J. Mammalian mitochondrial IAP binding proteins (2003), Biochem. Biophys. Res. Commun., 304, 499-504.
[Gray 2000] Gray, C.W.; Ward, R.V.; Karran, E.; Turconi, S.; Rowles, A.; Viglienghi, D.; Southan, C.; Barton, A.; Fantom, K.G.; West, A.; Savopoulos, J.; Hassan, N.J.; Clinkenbeard, H.; Hanning, C.; Amegadzie, B.; Davis, J.B.; Dingwall, C.; Livi, G.P.; Creasy, C.L. Characterization of human HtrA2, a novel serine protease involved in the mammalian cellular stress response (2000), Eur. J. Biochem., 267, 5699-5710.
[Yang 2003] Yang, Q.H.; Church-Hajduk, R.; Ren, J.; Newton, M.L.; Du, C. Omi/HtrA2 catalytic cleavage of inhibitor of apoptosis (IAP) irreversibly inactivates IAPs and facilitates caspase activity in apoptosis (2003), Genes Dev., 17, 1487-1496.
[Faccio 2000] Faccio, L.; Fusco, C.; Chen, A.; Martinotti, S.; Bonventre, J.V.; Zervos, A.S. Characterization of a novel human serine protease that has extensive homology to bacterial heat shock endoprotease HtrA and is regulated by kidney ischemia (2000), J. Biol. Chem., 275, 2581-2588.
[Hegde 2002] Hegde, R.; Srinivasula, S.M.; Zhang, Z.; Wassell, R.; Mukattash, R.; Cilenti, L.; DuBois, G.; Lazebnik, Y.; Zervos, A.S.; Fernandes-Alnemri, T.; Alnemri, E.S. Identification of Omi/HtrA2 as a mitochondrial apoptotic serine protease that disrupts inhibitor of apoptosis protein-caspase interaction (2002), J. Biol. Chem., 277, 432-438.
[Martins 2002] Martins, L.M.; Iaccarino, I.; Tenev, T.; Gschmeissner, S.; Totty, N.F.; Lemoine, N.R.; Savopoulos, J.; Gray, C.W.; Creasy, C.L.; Dingwall, C.; Downward, J. The serine protease Omi/HtrA2 regulates apoptosis by binding XIAP through a reaper-like motif (2002), J. Biol. Chem., 277, 439-444.
[Verhagen 2002] Verhagen, A.M.; Silke, J.; Ekert, P.G.; Pakusch, M.; Kaufmann, H.; Connolly, L.M.; Day, C.L.; Tikoo, A.; Burke, R.; Wrobel, C.; Moritz, R.L.; Simpson, R.J.; Vaux, D.L. HtrA2 promotes cell death through its serine protease activity and its ability to antagonize inhibitor of apoptosis proteins (2002), J. Biol. Chem., 277, 445-454.
[Cilenti 2003] Cilenti, L.; Lee, Y.; Hess, S.; Srinivasula, S.; Park, K.M.; Junqueira, D.; Davis, H.; Bonventre, J.V.; Alnemri, E.S.; Zervos, A.S. Characterization of a novel and specific inhibitor for the pro-apoptotic protease Omi/HtrA2 (2003), J. Biol. Chem., 278, 11489-11494.
[Srinivasula 2003] Srinivasula, S.M.; Gupta, S.; Datta, P.; Zhang, Z.; Hegde, R.; Cheong, N.; Fernandes-Alnemri, T.; Alnemri, E.S. Inhibitor of apoptosis proteins are substrates for the mitochondrial serine protease Omi/HtrA2 (2003), J. Biol. Chem., 278, 31469-31472.
[Martins 2003] Martins, L.M.; Turk, B.E.; Cowling, V.; Borg, A.; Jarrell, E.T.; Cantley, L.C.; Downward, J. Binding specificity and regulation of the serine protease and PDZ domains of HtrA2/Omi (2003), J. Biol. Chem., 278, 49417-49427.
[Suzuki 2001] Suzuki, Y.; Imai, Y.; Nakayama, H.; Takahashi, K.; Takio, K.; Takahashi, R. A serine protease, HtrA2, is released from the mitochondria and interacts with XIAP, inducing cell death (2001), Mol. Cell, 8, 613-621.
[Li 2002] Li, W.; Srinivasula, S.M.; Chai, J.; Li, P.; Wu, J.W.; Zhang, Z.; Alnemri, E.S.; Shi, Y. Structural insights into the pro-apoptotic function of mitochondrial serine protease HtrA2/Omi (2002), Nat. Struct. Biol., 9, 436-441.
[Jones 2003] Jones, J.M.; Datta, P.; Srinivasula, S.M.; Ji, W.; Gupta, S.; Zhang, Z.; Davies, E.; Hajnoczky, G.; Saunders, T.L.; Van Keuren, M.L.; Fernandes-Alnemri, T.; Meisler, M.H.; Alnemri, E.S. Loss of Omi mitochondrial protease activity causes the neuromuscular disorder of mnd2 mutant mice (2003), Nature, 425, 721-727.
[Savopoulos 2000] Savopoulos, J.W.; Carter, P.S.; Turconi, S.; Pettman, G.R.; Karran, E.H.; Gray, C.W.; Ward, R.V.; Jenkins, O.; Creasy, C.L. Expression, purification, and functional analysis of the human serine protease HtrA2 (2000), Protein Expr. Purif., 19, 227-234.
[Cilenti 2005] Cilenti, L.; Kyrizis, G.A.; Soundarapandian, M.M.; Stratico, V.; Yerkes, A.; Park, K.M.; Sheridan, A.M.; Alnemri, E.S.; Bonventre, J.V.; Zervos, A.S. Omi/HtrA2 protease mediates cisplatin-induced cell death in renal cells (2005), Am. J. Physiol. Renal Physiol., 288, F371-F379.
[Sekine 2005] Sekine, K.; Hao, Y.; Suzuki, Y.; Takahashi, R.; Tsuruo, T.; Naito, M. HtrA2 cleaves Apollon and induces cell death by IAP-binding motif in Apollon-deficient cells (2005), Biochem. Biophys. Res. Commun., 330, 279-285.
[Murwantoko 2004] Murwantoko, C.; Yano, M.; Ueta, Y.; Murasaki, A.; Kanda, H.; Oka, C.; Kawaichi, M. Binding of proteins to the PDZ domain regulates proteolytic activity of HtrA1 serine protease (2004), Biochem. J., 381, 895-904.
[Zhang 2004] Zhang, X.; Chang, Z Temperature dependent protease activity and structural properties of human HtrA2 protease (2004), Biochemistry (Moscow), 69, 687-692.
[Suzuki 2004] Suzuki, Y.; Takahashi-Niki, K.; Akagi, T.; Hashikawa, T.; Takahashi, R. Mitochondrial protease Omi/HtrA2 enhances caspase activation through multiple pathways (2004), Cell Death Differ., 11, 208-216.
[Blink 2004] Blink, E.; Maianski, N.A.; Alnemri, E.S.; Zervos, A.S.; Roos, D.; Kuijpers, T.W. Intramitochondrial serine protease activity of Omi/HtrA2 is required for caspase-independent cell death of human neutrophils (2004), Cell Death Differ., 11, 937-939.
[Liu 2005a] Liu, H.R.; Gao, E.; Hu, A.; Tao, L.; Qu, Y.; Most, P.; Koch, W.J.; Christopher, T.A.; Lopez, B.L.; Alnemri, E.S.; Zervos, A.S.; Ma, X.L. Role of Omi/HtrA2 in apoptotic cell death after myocardial ischemia and reperfusion (2005), Circulation, 111, 90-96.
[Nam 2006] Nam, M.K.; Seong, Y.M.; Park, H.J.; Choi, J.Y.; Kang, S.; Rhim, H. The homotrimeric structure of HtrA2 is indispensable for executing its serine protease activity (2006), Exp. Mol. Med., 38, 26-43.
[Hong 2006] Hong, S.K.; Cha, M.K.; Kim, I.H. Specific protein interaction of human Pag with Omi/HtrA2 and the activation of the protease activity of Omi/HtrA2 (2006), Free Radic. Biol. Med., 40, 275-284.
[Strauss 2005] Strauss, K.M.; Martins, L.M.; Plun-Favreau, H.; Marx, F.P.; Kautzmann, S.; Berg, D.; Gasser, T.; Wszolek, Z.; Mueller, T.; Bornemann, A.; Wolburg, H.; Downward, J.; Riess, O.; Schulz, J.B.; Krueger, R. Loss of function mutations in the gene encoding Omi/HtrA2 in Parkinson's disease (2005), Hum. Mol. Genet., 14, 2099-2111.
[Seong 2004a] Seong, Y.M.; Choi, J.Y.; Park, H.J.; Kim, K.J.; Ahn, S.G.; Seong, G.H.; Kim, I.K.; Kang, S.; Rhim, H. Autocatalytic processing of HtrA2/Omi is essential for induction of caspase-dependent cell death through antagonizing XIAP (2004), J. Biol. Chem., 279, 37588-37596.
[Gupta 2004] Gupta, S.; Singh, R.; Datta, P.; Zhang, Z.; Orr, C.; Lu, Z.; Dubois, G.; Zervos, A.S.; Meisler, M.H.; Srinivasula, S.M.; Fernandes-Alnemri, T.; Alnemri, E.S. The C-terminal tail of presenelin regulates Omi/HtrA2 protease activity (2004), J. Biol. Chem., 279, 45844-45854.
[Trencia 2004] Trencia, A.; Fiory, F.; Maitan, M.A.; Vito, P.; Barbagallo, A.P.; Perfetti, A.; Miele, C.; Ungaro, P.; Oriente, F.; Cilenti, L.; Zervos, A.S.; Formisano, P.; Beguinot, F. Omi/HtrA2 promotes cell death by binding and degrading the anti-apoptotic protein ped/pea-15 (2004), J. Biol. Chem., 279, 46566-46572.
[Walter 2006] Walter, D.; Wissing, S.; Madeo, F.; Fahrenkrog, B. The inhibitor-of-apoptosis protein Bir1p protects against apoptosis in S. cerevisiae and is a substrate for the yeast homologue of Omi/HtrA2 (2006), J. Cell Sci., 119, 1843-1851.
[Liu 2005b] Liu, M.L.; Liu, M.J.; Kim, J.M.; Kim, H.J.; Kim, J.H.; Hong, S.T. HtrA2 interacts with A beta peptide but does not directly alter its production or degradation (2005), Mol. Cell, 20, 83-89.
[Martins 2004] Martins, L.M.; Morrison, A.; Klupsch, K.; Fedele, V.; Moisoi, N.; Teismann, P.; Abuin, A.; Grau, E.; Geppert, M.; Livi, G.P.; Creasy, C.L.; Martin, A.; Hargreaves, I.; Heales, S.J.; Okada, H.; Brandner, S.; Schulz, J.B.; Mak, T.; Downward, J. Neuroprotective role of the Reaper-related serine protease HtrA2/Omi revealed by targeted deletion in mice (2004), Mol. Cell. Biol., 24, 9848-9862.
[Park 2004] Park, H.J.; Seong, Y.M.; Choi, J.Y.; Kang, S.; Rhim, H. Alzheimer's disease-associated amyloid beta interacts with the human serine protease HtrA2/Omi (2004), Neurosci. Lett., 357, 63-67.
[Seong 2004b] Seong, Y.M.; Park, H.J.; Seong, G.H.; Choi, J.Y.; Yoon, S.J.; Min, B.R.; Kang, S.; Rhim, H. N-terminal truncation circumvents proteolytic degradation of the human HtrA2/Omi serine protease in Escherichia coli: rapid purification of a proteolytically active HtrA2/Omi (2004), Protein Expr. Purif., 33, 200-208.
[Meltzer 2008] Meltzer, M.; Hasenbein, S.; Hauske, P.; Kucz, N.; Merdanovic, M.; Grau, S.; Beil, A.; Jones, D.; Krojer, T.; Clausen, T.; Ehrmann, M.; Kaiser, M. Allosteric activation of HtrA protease DegP by stress signals during bacterial protein quality control (2008), Angew. Chem. Int. Ed. Engl., 47, 1332-1334.
[Kim 2008] Kim, G.Y.; Nam, M.K.; Kim, S.S.; Kim, H.Y.; Lee, S.K.; Rhim, H. A simple and rapid strategy for the molecular cloning and monitoring of mouse HtrA2 serine protease (2008), Biotechnol. Lett., 30, 397-403.
[Vande Walle 2008] Vande Walle, L.; Lamkanfi, M.; Vandenabeele, P. The mitochondrial serine protease HtrA2/Omi: an overview (2008), Cell Death Differ., 15, 453-460.
[Park 2006] Park, H.J.; Kim, S.S.; Seong, Y.M.; Kim, K.H.; Goo, H.G.; Yoon, E.J.; Min, d.o..S.; Kang, S.; Rhim, H. Beta-amyloid precursor protein is a direct cleavage target of HtrA2 serine protease. Implications for the physiological function of HtrA2 in the mitochondria (2006), J. Biol. Chem., 281, 34277-34287.
[Yang 2007] Yang, L.; Sun, M.; Sun, X.M.; Cheng, G.Z.; Nicosia, S.V.; Cheng, J.Q. Akt attenuation of the serine protease activity of HtrA2/Omi through phosphorylation of serine 212 (2007), J. Biol. Chem., 282, 10981-10987.
[Plun-Favreau 2007] Plun-Favreau, H.; Klupsch, K.; Moisoi, N.; Gandhi, S.; Kjaer, S.; Frith, D.; Harvey, K.; Deas, E.; Harvey, R.J.; McDonald, N.; Wood, N.W.; Martins, L.M.; Downward, J. The mitochondrial protease HtrA2 is regulated by Parkinsons disease-associated kinase PINK1 (2007), Nat. Cell Biol., 9, 1243-1252.
[Althaus 2007] Althaus, J.; Siegelin, M.D.; Dehghani, F.; Cilenti, L.; Zervos, A.S.; Rami, A. The serine protease Omi/HtrA2 is involved in XIAP cleavage and in neuronal cell death following focal cerebral ischemia/reperfusion (2007), Neurochem. Int., 50, 172-180.
[Kuninaka 2007] Kuninaka, S.; Iida, S.I.; Hara, T.; Nomura, M.; Naoe, H.; Morisaki, T.; Nitta, M.; Arima, Y.; Mimori, T.; Yonehara, S.; Saya, H. Serine protease Omi/HtrA2 targets WARTS kinase to control cell proliferation (2007), Oncogene, 26, 2395-2406.
[Ma 2007] Ma, X.; Kalakonda, S.; Srinivasula, S.M.; Reddy, S.P.; Platanias, L.C.; Kalvakolanu, D.V. GRIM-19 associates with the serine protease HtrA2 for promoting cell death (2007), Oncogene, 26, 4842-4849.
[Zurawa-Janicka 2008] Zurawa-Janicka, D.; Kobiela, J.; Stefaniak, T.; Wozniak, A.; Narkiewicz, J.; Wozniak, M.; Limon, J.; Lipinska, B. Changes in expression of serine proteases HtrA1 and HtrA2 during estrogen-induced oxidative stress and nephrocarcinogenesis in male Syrian hamster (2008), Acta Biochim. Pol., 55, 9-19.
[Plun-Favreau 2008] Plun-Favreau, H.; Gandhi, S.; Wood-Kaczmar, A.; Deas, E.; Yao, Z.; Wood, N.W. What have PINK1 and HtrA2 genes told us about the role of mitochondria in Parkinsons disease? (2008), Ann. N. Y. Acad. Sci., 1147, 30-36.
[Bhuiyan 2008] Bhuiyan, M.S.; Fukunaga, K. Activation of HtrA2, a mitochondrial serine protease mediates apoptosis: current knowledge on HtrA2 mediated myocardial ischemia/reperfusion injury (2008), Cardiovasc. ther., 26, 224-232.
[Khan 2008] Khan, F.S.; Fujioka, M.; Datta, P.; Fernandes-Alnemri, T.; Jaynes, J.B.; Alnemri, E.S. The interaction of DIAP1 with dOmi/HtrA2 regulates cell death in Drosophila (2008), Cell Death Differ., 15, 1073-1083.
[Marabese 2008] Marabese, M.; Mazzoletti, M.; Vikhanskaya, F.; Broggini, M. HtrA2 enhances the apoptotic functions of p73 on bax (2008), Cell Death Differ., 15, 849-858.
[Tain 2009] Tain, L.S.; Chowdhury, R.B.; Tao, R.N.; Plun-Favreau, H.; Moisoi, N.; Martins, L.M.; Downward, J.; Whitworth, A.J.; Tapon, N. Drosophila HtrA2 is dispensable for apoptosis but acts downstream of PINK1 independently from Parkin (2009), Cell Death Differ., 16, 1118-1125.
[Moisoi 2009] Moisoi, N.; Klupsch, K.; Fedele, V.; East, P.; Sharma, S.; Renton, A.; Plun-Favreau, H.; Edwards, R.E.; Teismann, P.; Esposti, M.D.; Morrison, A.D.; Wood, N.W.; Downward, J.; Martins, L.M. Mitochondrial dysfunction triggered by loss of HtrA2 results in the activation of a brain-specific transcriptional stress response (2009), Cell Death Differ., 16, 449-464.
[Narkiewicz 2008] Narkiewicz, J.; Klasa-Mazurkiewicz, D.; Zurawa-Janicka, D.; Skorko-Glonek, J.; Emerich, J.; Lipinska, B. Changes in mRNA and protein levels of human HtrA1, HtrA2 and HtrA3 in ovarian cancer (2008), Clin. Biochem., 41, 561-569.
[Bhuiyan 2009] Bhuiyan, M.S.; Fukunaga, K. Mitochondrial serine protease HtrA2/Omi as a potential therapeutic target (2009), Curr. Drug Targets, 10, 372-383.
[Inagaki 2008] Inagaki, R.; Tagawa, K.; Qi, M.L.; Enokido, Y.; Ito, H.; Tamura, T.; Shimizu, S.; Oyanagi, K.; Arai, N.; Kanazawa, I.; Wanker, E.E.; Okazawa, H. Omi /HtrA2 is relevant to the selective vulnerability of striatal neurons in Huntingtons disease (2008), Eur. J. Neurosci., 28, 30-40.
[Simon-Sanchez 2008] Simon-Sanchez, J.; Singleton, A.B. Sequencing analysis of OMI/HTRA2 shows previously reported pathogenic mutations in neurologically normal controls (2008), Hum. Mol. Genet., 17, 1988-1993.
[Bogaerts 2008] Bogaerts, V.; Nuytemans, K.; Reumers, J.; Pals, P.; Engelborghs, S.; Pickut, B.; Corsmit, E.; Peeters, K.; Schymkowitz, J.; De Deyn, P.P.; Cras, P.; Rousseau, F.; Theuns, J.; Van Broeckhoven, C. Genetic variability in the mitochondrial serine protease HTRA2 contributes to risk for Parkinson disease (2008), Hum. Mutat., 29, 832-840.
[Han 2008] Han, C.; Nam, M.K.; Park, H.J.; Seong, Y.M.; Kang, S.; Rhim, H. Tunicamycin-induced ER stress upregulates the expression of mitochondrial HtrA2 and promotes apoptosis through the cytosolic release of HtrA2 (2008), J. Microbiol. Biotechnol., 18, 1197-1202.
[Yun 2008] Yun, J.; Cao, J.H.; Dodson, M.W.; Clark, I.E.; Kapahi, P.; Chowdhury, R.B.; Guo, M. Loss-of-function analysis suggests that Omi/HtrA2 is not an essential component of the PINK1/PARKIN pathway in vivo (2008), J. Neurosci., 28, 14500-14510.
[Chao 2008] Chao, J.R.; Parganas, E.; Boyd, K.; Hong, C.Y.; Opferman, J.T.; Ihle, J.N. Hax1-mediated processing of HtrA2 by Parl allows survival of lymphocytes and neurons (2008), Nature, 452, 98-102.
[Ross 2008] Ross, O.A.; Soto, A.I.; Vilarino-Gueell, C.; Heckman, M.G.; Diehl, N.N.; Hulihan, M.M.; Aasly, J.O.; Sando, S.; Gibson, J.M.; Lynch, T.; Krygowska-Wajs, A.; Opala, G.; Barcikowska, M.; Czyzewski, K.; Uitti, R.J.; Wszolek, Z.K.; Farrer, M.J. Genetic variation of Omi/HtrA2 and Parkinsons disease (2008), Parkinsonism Relat. Disord., 14, 539-543.
[McCormick 2008] McCormick, A.L.; Roback, L.; Mocarski, E.S. HtrA2/Omi terminates cytomegalovirus infection and is controlled by the viral mitochondrial inhibitor of apoptosis (vMIA) (2008), PLoS Pathog., 4, e1000063.
[Krick 2008] Krick, S.; Shi, S.; Ju, W.; Faul, C.; Tsai, S.Y.; Mundel, P.; Boettinger, E.P. Mpv17l protects against mitochondrial oxidative stress and apoptosis by activation of Omi/HtrA2 protease (2008), Proc. Natl. Acad. Sci. USA, 105, 14106-14111.
[Balakrishnan 2009] Balakrishnan, M.P.; Cilenti, L.; Mashak, Z.; Popat, P.; Alnemri, E.S.; Zervos, A.S. THAP5 is a human cardiac-specific inhibitor of cell cycle that is cleaved by the proapoptotic Omi/HtrA2 protease during cell death (2009), Am. J. Physiol. Heart Circ. Physiol., 297, H643-H653.
[Su 2009] Su, D.; Su, Z.; Wang, J.; Yang, S.; Ma, J. UCF-101, a novel Omi/HtrA2 inhibitor, protects against cerebral ischemia/reperfusion injury in rats (2009), Anat. Rec. (Hoboken), 292, 854-861.
[Park 2009] Park, H.M.; Kim, G.Y.; Nam, M.K.; Seong, G.H.; Han, C.; Chung, K.C.; Kang, S.; Rhim, H. The serine protease HtrA2/Omi cleaves Parkin and irreversibly inactivates its E3 ubiquitin ligase activity (2009), Biochem. Biophys. Res. Commun., 387, 537-542.
[Kieper 2010] Kieper, N.; Holmstroem, K.M.; Ciceri, D.; Fiesel, F.C.; Wolburg, H.; Ziviani, E.; Whitworth, A.J.; Martins, L.M.; Kahle, P.J.; Krueger, R. Modulation of mitochondrial function and morphology by interaction of Omi/HtrA2 with the mitochondrial fusion factor OPA1 (2010), Exp. Cell Res., 316, 1213-1224.
[Ding 2009] Ding, X.; Patel, M.; Shen, D.; Herzlich, A.A.; Cao, X.; Villasmil, R.; Klupsch, K.; Tuo, J.; Downward, J.; Chan, C.C. Enhanced HtrA2/Omi expression in oxidative injury to retinal pigment epithelial cells and murine models of neurodegeneration (2009), Invest. Ophthalmol. Vis. Sci., 50, 4957-4966.
[Kooistra 2009] Kooistra, J.; Milojevic, J.; Melacini, G.; Ortega, J. A new function of human HtrA2 as an amyloid-beta oligomerization inhibitor (2009), J. Alzheimers Dis., 17, 281-294.
[Wang 2009] Wang, C.Y.; Lin, Y.S.; Su, W.C.; Chen, C.L.; Lin, C.F. Glycogen synthase kinase-3 and Omi/HtrA2 induce annexin A2 cleavage followed by cell cycle inhibition and apoptosis (2009), Mol. Biol. Cell, 20, 4153-4161.
[Hartkamp 2010] Hartkamp, J.; Carpenter, B.; Roberts, S.G. The Wilms tumor suppressor protein WT1 is processed by the serine protease HtrA2/Omi (2010), Mol. Cell, 37, 159-171.
[Kawamoto 2010] Kawamoto, Y.; Ito, H.; Kobayashi, Y.; Suzuki, Y.; Akiguchi, I.; Fujimura, H.; Sakoda, S.; Kusaka, H.; Hirano, A.; Takahashi, R. HtrA2/Omi-immunoreactive intraneuronal inclusions in the anterior horn of patients with sporadic and SOD1 mutant amyotrophic lateral sclerosis (2010), Neuropathol. Appl. Neurobiol., 36, 331-344.
[Narkiewicz 2009] Narkiewicz, J.; Lapinska-Szumczyk, S.; Zurawa-Janicka, D.; Skorko-Glonek, J.; Emerich, J.; Lipinska, B. Expression of human HtrA1, HtrA2, HtrA3 and TGF-beta1 genes in primary endometrial cancer (2009), Oncol. Rep., 21, 1529-1537.
[Li 2010] Li, B.; Hu, Q.; Wang, H.; Man, N.; Ren, H.; Wen, L.; Nukina, N.; Fei, E.; Wang, G. Omi/HtrA2 is a positive regulator of autophagy that facilitates the degradation of mutant proteins involved in neurodegenerative diseases (2010), Cell Death Differ., 17, 1773-1784.
[Essafi 2010] Essafi, A.; Hastie, N.D. WT1 the oncogene: a tale of death and HtrA (2010), Mol. Cell, 37, 153-155.
[Liu 2010] Liu, Q.B.; Liu, L.L.; Lu, Y.M.; Tao, R.R.; Huang, J.Y.; Shioda, N.; Moriguchi, S.; Fukunaga, K.; Han, F.; Lou, Y.J. The induction of reactive oxygen species and loss of mitochondrial Omi/HtrA2 is associated with S-nitrosoglutathione-induced apoptosis in human endothelial cells (2010), Toxicol. Appl. Pharmacol., 244, 374-384.
[Park 2011] Park, D.W.; Nam, M.K.; Rhim, H. The serine protease HtrA2 cleaves UCH-L1 and inhibits its hydrolase activity: Implication in the UCH-L1-mediated cell death (2011), Biochem. Biophys. Res. Commun., 415, 24-29.
[Vande Walle 2010] Vande Walle, L.; Wirawan, E.; Lamkanfi, M.; Festjens, N.; Verspurten, J.; Saelens, X.; Vanden Berghe, T.; Vandenabeele, P. The mitochondrial serine protease HtrA2/Omi cleaves RIP1 during apoptosis of Ba/F3 cells induced by growth factor withdrawal (2010), Cell Res., 20, 421-433.
[Chien 2010] Chien, J. WT1 as a substrate of HtrA2: A potential pathway for therapeutic targeting by HtrA proteases (2010), Future Oncol., 6, 1233-1235.
[Wysocka 2015a] Wysocka, M.; Wojtysiak, A.; Okonska, M.; Gruba, N.; Jarzab, M.; Wenta, T.; Lipinska, B.; Grzywa, R.; Sienczyk, M.; Rolka, K.; Lesner, A. Design and synthesis of new substrates of HtrA2 protease (2015), Anal. Biochem., 475, 44-52.
[Sosna 2013] Sosna, J.; Voigt, S.; Mathieu, S.; Kabelitz, D.; Trad, A.; Janssen, O.; Meyer-Schwesinger, C.; Schuetze, S.; Adam, D. The proteases HtrA2/Omi and UCH-L1 regulate TNF-induced necroptosis (2013), Cell Commun. Signal., 11, 76.
[Zurawa-Janicka 2013] Zurawa-Janicka, D.; Jarzab, M.; Polit, A.; Skorko-Glonek, J.; Lesner, A.; Gitlin, A.; Gieldon, A.; Ciarkowski, J.; Glaza, P.; Lubomska, A.; Lipinska, B. Temperature-induced changes of HtrA2(Omi) protease activity and structure (2013), Cell Stress Chaperones, 18, 35-51.
[Singh 2014] Singh, N.; DSouza, A.; Cholleti, A.; Sastry, G.M.; Bose, K. Dual regulatory switch confers tighter control on HtrA2 proteolytic activity (2014), FEBS J., 281, 2456-2470.
[Luo 2012] Luo, F.; Wei, L.; Sun, C.; Chen, X.; Wang, T.; Li, Y.; Liu, Z.; Chen, Z.; Xu, P. HtrA2/Omi is involved in 6-OHDA-induced endoplasmic reticulum stress in SH-SY5Y cells (2012), J. Mol. Neurosci., 47, 120-127.
[Bejugam 2013] Bejugam, P.; Kuppili, R.; Singh, N.; Gadewal, N.; Chaganti, L.; Sastry, G.; Bose, K. Allosteric regulation of serine protease HtrA2 through novel non-canonical substrate binding pocket (2013), PLoS ONE, 8, e55416.
[Suwannaboon 2013] Suwannaboon, R.; Phiwsaiya, K.; Senapin, S.; Khunrae, P.; Rattanarojpong, T. The identification and expression of the full-length HtrA2 gene from Penaeus monodon (black tiger shrimp) (2013), Protein Expr. Purif., 92, 183-189.
[Winkler 2013] Winkler, J.; Rand, M.L.; Schmugge, M.; Speer, O. Omi/HtrA2 and XIAP are components of platelet apoptosis signalling (2013), Thromb. Haemost., 109, 532-539.
[Wysocka 2015b] Wysocka, M.; Wojtysiak, A.; Okonska, M.; Gruba, N.; Jarzab, M.; Wenta, T.; Lipinska, B.; Grzywa, R.; Sienczyk, M.; Rolka, K.; Lesner, A. Design and synthesis of new substrates of HtrA2 protease (2015), Anal. Biochem., 475, 44-52 .
[Jarzab 2016] Jarzab, M.; Wenta, T.; Zurawa-Janicka, D.; Polit, A.; Gieldon, A.J.; Wysocka, M.; Glaza, P.; Skorko-Glonek, J.; Ciarkowski, J.; Lesner, A.; Lipinska, B. Intra- and intersubunit changes accompanying thermal activation of the HtrA2(Omi) protease homotrimer (2016), Biochim. Biophys. Acta, 1864, 283-296 .
[Wagh 2018] Wagh, A.R.; Bose, K. Structural basis of inactivation of human counterpart of mouse motor neuron degeneration 2 mutant in serine protease HtrA2 (2018), Biosci. Rep., 38, BSR20181072 .
[Merski 2017] Merski, M.; Moreira, C.; Abreu, R.M.; Ramos, M.J.; Fernandes, P.A.; Martins, L.M.; Pereira, P.J.B.; Macedo-Ribeiro, S. Molecular motion regulates the activity of the mitochondrial serine protease HtrA2 (2017), Cell Death Dis., 8, e3119 .
[Hu 2019] Hu, Y.; Bi, Y.; Yao, D.; Wang, P.; Li, Y. Omi/HtrA2 protease associated cell apoptosis participates in blood-brain barrier dysfunction (2019), Front. Mol. Neurosci., 12, 48 .
[Sun 2018] Sun, M.L.; Sun, L.M.; Wang, Y.Q. Peptide selectivity between the PDZ domains of human pregnancy-related serine proteases (HtrA1, HtrA2, HtrA3, and HtrA4) can be reshaped by different halogen probes (2018), J. Mol. Recognit., 31, e2698.
[Lucotte 2015] Lucotte, B.; Tajhizi, M.; Alkhatib, D.; Samuelsson, E.; Wiehager, B.; Schedin-Weiss, S.; Sundstrom, E.; Winblad, B.; Tjernberg, L.; Behbahani, H. Stress conditions increase vimentin cleavage by Omi/HtrA2 protease in human primary neurons and differentiated neuroblastoma cells (2015), Mol. Neurobiol., 52, 1077-1092 .
[Glaza 2015] Glaza, P.; Osipiuk, J.; Wenta, T.; Zurawa-Janicka, D.; Jarzab, M.; Lesner, A.; Banecki, B.; Skorko-Glonek, J.; Joachimiak, A.; Lipinska, B. Structural and functional analysis of human HtrA3 protease and its subdomains (2015), PLoS ONE, 10, e0131142 .
[Gieldon 2016] Gieldon, A.; Zurawa-Janicka, D.; Jarzab, M.; Wenta, T.; Golik, P.; Dubin, G.; Lipinska, B.; Ciarkowski, J. Distinct 3D architecture and dynamics of the human HtrA2(Omi) protease and its mutated variants (2016), PLoS ONE, 11, e0161526 .
[Rodrigue-Gervais 2018] Rodrigue-Gervais, I.G.; Doiron, K.; Champagne, C.; Mayes, L.; Leiva-Torres, G.A.; Vanie, P.; Douglas, T.; Vidal, S.M.; Alnemri, E.S.; Saleh, M. The mitochondrial protease HtrA2 restricts the NLRP3 and AIM2 inflammasomes (2018), Sci. Rep., 8, 8446 .
[Natu 2024] Natu, K.; Dutta, S.; Bose, K. cFLIP - An interacting partner and a novel substrate for pro-apoptotic serine protease HtrA2 (2024), Biochem. Biophys. Rep., 38, 101682.
[Parui 2022] Parui, A.L.; Singh, N.; Dutta, S.; Bose, K. Role of conserved regulatory loop residues in allosteric propagation of serine protease HtrA2 (2022), Biochem. Biophys. Res. Commun., 594, 63-68.
[Nam 2023] Nam, M.K.; Shin, H.A.; Yun, H.; Yoo, S.A.; Rhim, H. Delayed hair cycle in mnd2 mutant mice lacking HtrA2 serine protease activity (2023), Biochem. Biophys. Res. Commun., 641, 102-109.
[Chaganti 2019] Chaganti, L.K.; Dutta, S.; Kuppili, R.R.; Mandal, M.; Bose, K. Structural modeling and role of HAX-1 as a positive allosteric modulator of human serine protease HtrA2 (2019), Biochem. J., 476, 2965-2980.
[Kummari 2021] Kummari, R.; Dutta, S.; Patil, S.; Mudrale, S.P.; Bose, K. Elucidating the role of GRIM-19 as a substrate and allosteric activator of pro-apoptotic serine protease HtrA2 (2021), Biochem. J., 478, 1241-1259.
[Schmelter 2021] Schmelter, C.; Fomo, K.N.; Perumal, N.; Pfeiffer, N.; Grus, F.H. Regulation of the HTRA2 protease activity by an inhibitory antibody-derived peptide ligand and the influence on HTRA2-specific protein interaction networks in retinal tissues (2021), Biomedicines, 9, 1013.
[Hammer 2022] Hammer, L.; Levin-Salomon, V.; Yaeli-Slonim, N.; Weiss, M.; Dekel-Bird, N.P.; Olender, T.; Porat, Z.; Winograd-Katz, S.; Savidor, A.; Levin, Y.; Bialik, S.; Geiger, B.; Kimchi, A. A new function for the serine protease HtrA2 in controlling radiation-induced senescence in cancer cells (2022), Mol. Oncol., 16, 1365-1383.
[Singh 2022] Singh, S.; Datta, G.; Jain, S.; Thakur, V.; Arora, P.; Muneer, A.; Asad, M.; Ali, S.; Mohmmed, A. Dual role of an essential HtrA2/Omi protease in the human malaria parasite Maintenance of mitochondrial homeostasis and induction of apoptosis-like cell death under cellular stress (2022), PLoS Pathog., 18, e1010932.
[Chung 2020] Chung, H.J.; Jamal, M.A.H.M.; Hong, S.T. The function of bacterial HtrA is evolutionally conserved in mammalian HtrA2/Omi (2020), Sci. Rep., 10, 5284.